Transport, extracellular in Homo sapiens (part 6 of 15)
Subsystem of Recon3D, a genome-scale metabolic model of Homo sapiens. It holds 2651 reactions and 291 genes.

822. Diffusion of aspartate into blood
   L-Aspartate [cytosol] -> L-Aspartate [extracellular space]

823. L-aspartate transport via Na, H symport and K antiport
   L-Aspartate [extracellular space] + H+ [extracellular space] + Potassium [cytosol] + 3 Sodium [extracellular space] -> L-Aspartate [cytosol] + H+ [cytosol] + Potassium [extracellular space] + 3 Sodium [cytosol]
   Genes: SLC1A6 or SLC1A1 or SLC1A3 or SLC1A2 or SLC1A7

824. SRTNt6 LPAREN 2 RPAREN r
   2 Potassium [cytosol] + 2 Sodium [extracellular space] + Serotonin [extracellular space] <-> 2 Potassium [extracellular space] + 2 Sodium [cytosol] + Serotonin [cytosol]
   Genes: SLC6A4

825. Potassium transport out via proton antiport
   H+ [extracellular space] + Potassium [cytosol] <-> H+ [cytosol] + Potassium [extracellular space]

826. H+/K+ gastric/non-gastric P-ATPase and ABC ATPase, EC 3.6.3.10, 3.6.3.12
   ATP [cytosol] + H2O [cytosol] + Potassium [extracellular space] -> ADP [cytosol] + H+ [extracellular space] + Potassium [cytosol] + Phosphate [cytosol]
   Genes: ATP4A and ATP4B

827. Glutamate transport via Na, H symport and K antiport
   L-Glutamate [extracellular space] + H+ [extracellular space] + Potassium [cytosol] + 3 Sodium [extracellular space] -> L-Glutamate [cytosol] + H+ [cytosol] + Potassium [extracellular space] + 3 Sodium [cytosol]
   Genes: SLC1A6 or SLC1A1 or SLC1A3 or SLC1A2 or SLC1A7

828. L-cystine/L-glutamate exchanger
   L Cystine [extracellular space] + L-Glutamate [cytosol] -> L Cystine [cytosol] + L-Glutamate [extracellular space]
   Genes: SLC7A11 and SLC3A2

829. Na+/glutamate symport
   L-Glutamate [extracellular space] + Sodium [extracellular space] -> L-Glutamate [cytosol] + Sodium [cytosol]
   Genes: SLC38A3

830. Orotate-Glutamate Antiport
   L-Glutamate [cytosol] + Orotate [extracellular space] <-> L-Glutamate [extracellular space] + Orotate [cytosol]
   Genes: SLC22A7

831. Glutamate Transport by B0At3
   Chloride [extracellular space] + L-Glutamate [extracellular space] + Sodium [extracellular space] -> Chloride [cytosol] + L-Glutamate [cytosol] + Sodium [cytosol]
   Genes: SLC6A18 and CLTRN

832. L-glutamate secretion via secretory vesicle (ATP driven), EC 3.6.3.21
   ATP [cytosol] + L-Glutamate [cytosol] + H2O [cytosol] -> ADP [cytosol] + L-Glutamate [extracellular space] + H+ [cytosol] + Phosphate [cytosol]
   Genes: SLC17A6 or SLC17A8 or SLC17A7

833. Glutamate intake by system ASCT-1 transporter
   L-Glutamate [extracellular space] + Sodium [extracellular space] + L-Proline [cytosol] -> L-Glutamate [cytosol] + Sodium [cytosol] + L-Proline [extracellular space]
   Genes: SLC1A4

834. Transport of L-Proline by the apical IMINO amino acid transporters in kidney and intestine
   Chloride [extracellular space] + 2 Sodium [extracellular space] + L-Proline [extracellular space] -> Chloride [cytosol] + 2 Sodium [cytosol] + L-Proline [cytosol]
   Genes: SLC6A20 and CLTRN

835. Transport of Proline via Pat4
   L-Proline [extracellular space] <-> L-Proline [cytosol]
   Genes: SLC36A4

836. L proline reversible transport via proton symport
   H+ [extracellular space] + L-Proline [extracellular space] <-> H+ [cytosol] + L-Proline [cytosol]
   Genes: SLC36A2 or SLC36A1

837. Proline oxidase  L proline  NAD, EC 1.5.1.2, 1.5.99.8
   NAD+ + L-Proline -> 1-Pyrroline-5-carboxylate + 2 H+ + NADH  (cytosol)
   Genes: PRODH2

838. Amino Acid-Polyamine-Organocation (APC) TCDB:2.A.3.8.1
   L-Proline [extracellular space] + L-Threonine [cytosol] <-> L-Proline [cytosol] + L-Threonine [extracellular space]
   Genes: SLC7A5

839. Y+LAT2 Utilized transport
   L-Methionine [extracellular space] + Sodium [extracellular space] + L-Proline [cytosol] -> L-Methionine [cytosol] + Sodium [cytosol] + L-Proline [extracellular space]
   Genes: SLC7A6

840. Y+LAT2 Utilized transport
   L-Methionine [cytosol] + Sodium [extracellular space] + L-Threonine [extracellular space] -> L-Methionine [extracellular space] + Sodium [cytosol] + L-Threonine [cytosol]
   Genes: SLC7A6

841. L-methionine transport in via sodium symport
   L-Methionine [extracellular space] + Sodium [extracellular space] -> L-Methionine [cytosol] + Sodium [cytosol]
   Genes: SLC38A1 or SLC6A14 or SLC38A2 or SLC22A5 or (SLC6A19 and CLTRN) or (SLC6A19 and ACE2)

842. Amino Acid-Polyamine-Organocation (APC) TCDB:2.A.3.8.15
   L-Methionine [cytosol] + Ornithine [extracellular space] -> L-Methionine [extracellular space] + Ornithine [cytosol]
   Genes: SLC7A9

843. Y+LAT2 Utilized transport
   L-Methionine [extracellular space] + Sodium [extracellular space] + L-Serine [cytosol] -> L-Methionine [cytosol] + Sodium [cytosol] + L-Serine [extracellular space]
   Genes: SLC7A6

844. L-serine/L-threonine Na-dependent exchange (Ser-L in)
   Sodium [extracellular space] + L-Serine [extracellular space] + L-Threonine [cytosol] -> Sodium [cytosol] + L-Serine [cytosol] + L-Threonine [extracellular space]
   Genes: SLC1A4 or SLC1A5

845. Amino Acid-Polyamine-Organocation (APC) TCDB:2.A.3.8.1
   L-Serine [extracellular space] + L-Tryptophan [cytosol] <-> L-Serine [cytosol] + L-Tryptophan [extracellular space]
   Genes: SLC7A5

846. Amino Acid-Polyamine-Organocation (APC) TCDB:2.A.3.8.1
   L-Serine [extracellular space] + L-Tyrosine [cytosol] <-> L-Serine [cytosol] + L-Tyrosine [extracellular space]
   Genes: SLC7A5

847. Amino Acid-Polyamine-Organocation (APC) TCDB:2.A.3.8.1
   L-Serine [extracellular space] + L-Threonine [cytosol] <-> L-Serine [cytosol] + L-Threonine [extracellular space]
   Genes: SLC7A5

848. Y+LAT2 Utilized transport
   Sodium [extracellular space] + L-Serine [cytosol] + L-Tryptophan [extracellular space] -> Sodium [cytosol] + L-Serine [extracellular space] + L-Tryptophan [cytosol]
   Genes: SLC7A6

849. Y+LAT2 Utilized transport
   Sodium [extracellular space] + L-Serine [extracellular space] + L-Tyrosine [cytosol] -> Sodium [cytosol] + L-Serine [cytosol] + L-Tyrosine [extracellular space]
   Genes: SLC7A6

850. Y+LAT2 Utilized transport
   Sodium [extracellular space] + L-Serine [cytosol] + L-Valine [extracellular space] -> Sodium [cytosol] + L-Serine [extracellular space] + L-Valine [cytosol]
   Genes: SLC7A6

851. L serine reversible transport via proton symport
   H+ [extracellular space] + L-Serine [extracellular space] -> H+ [cytosol] + L-Serine [cytosol]
   Genes: SLC36A1

852. L-cystine/glycine exchanger (cystine in)
   L Cystine [extracellular space] + L-Serine [cytosol] -> L Cystine [cytosol] + L-Serine [extracellular space]
   Genes: SLC3A1 and SLC7A9

853. Serine Transport by B0At3
   Chloride [extracellular space] + Sodium [extracellular space] + L-Serine [extracellular space] -> Chloride [cytosol] + Sodium [cytosol] + L-Serine [cytosol]
   Genes: SLC6A18 and CLTRN

854. Major Facilitator(MFS) TCDB:2.A.1.44.1
   L-Serine [extracellular space] <-> L-Serine [cytosol]
   Genes: SLC43A1

855. Y+LAT2 Utilized transport
   Sodium [extracellular space] + L-Phenylalanine [extracellular space] + L-Serine [cytosol] -> Sodium [cytosol] + L-Phenylalanine [cytosol] + L-Serine [extracellular space]
   Genes: SLC7A6

856. Y+LAT2 Utilized transport
   L-Methionine [extracellular space] + Sodium [extracellular space] + L-Phenylalanine [cytosol] -> L-Methionine [cytosol] + Sodium [cytosol] + L-Phenylalanine [extracellular space]
   Genes: SLC7A6

857. Y+LAT2 Utilized transport
   Sodium [extracellular space] + L-Phenylalanine [extracellular space] + L-Tryptophan [cytosol] -> Sodium [cytosol] + L-Phenylalanine [cytosol] + L-Tryptophan [extracellular space]
   Genes: SLC7A6

858. Y+LAT2 Utilized transport
   Sodium [extracellular space] + L-Phenylalanine [cytosol] + L-Proline [extracellular space] -> Sodium [cytosol] + L-Phenylalanine [extracellular space] + L-Proline [cytosol]
   Genes: SLC7A6

859. Y+LAT2 Utilized transport
   Sodium [extracellular space] + L-Phenylalanine [extracellular space] + L-Valine [cytosol] -> Sodium [cytosol] + L-Phenylalanine [cytosol] + L-Valine [extracellular space]
   Genes: SLC7A6

860. Y+LAT2 Utilized transport
   Sodium [extracellular space] + L-Phenylalanine [cytosol] + L-Threonine [extracellular space] -> Sodium [cytosol] + L-Phenylalanine [extracellular space] + L-Threonine [cytosol]
   Genes: SLC7A6

861. Phenylalanine Transport by B0At3
   Chloride [extracellular space] + Sodium [extracellular space] + L-Phenylalanine [extracellular space] -> Chloride [cytosol] + Sodium [cytosol] + L-Phenylalanine [cytosol]
   Genes: SLC6A18 and CLTRN

862. Amino Acid-Polyamine-Organocation (APC) TCDB:2.A.3.8.1
   L-Threonine [cytosol] + L-Tryptophan [extracellular space] <-> L-Threonine [extracellular space] + L-Tryptophan [cytosol]
   Genes: SLC7A5

863. Amino Acid-Polyamine-Organocation (APC) TCDB:2.A.3.8.1
   L-Threonine [cytosol] + L-Tyrosine [extracellular space] <-> L-Threonine [extracellular space] + L-Tyrosine [cytosol]
   Genes: SLC7A5

864. Amino Acid-Polyamine-Organocation (APC) TCDB:2.A.3.8.1
   L-Threonine [cytosol] + L-Valine [extracellular space] <-> L-Threonine [extracellular space] + L-Valine [cytosol]
   Genes: SLC7A5

865. Y+LAT2 Utilized transport
   Sodium [extracellular space] + L-Threonine [extracellular space] + L-Tyrosine [cytosol] -> Sodium [cytosol] + L-Threonine [cytosol] + L-Tyrosine [extracellular space]
   Genes: SLC7A6

866. Y+LAT2 Utilized transport
   Sodium [extracellular space] + L-Threonine [cytosol] + L-Tyrosine [extracellular space] -> Sodium [cytosol] + L-Threonine [extracellular space] + L-Tyrosine [cytosol]
   Genes: SLC7A6

867. Major Facilitator(MFS) TCDB:2.A.1.44.1
   L-Threonine [extracellular space] <-> L-Threonine [cytosol]
   Genes: SLC43A1

868. Y+LAT2 Utilized transport
   Sodium [extracellular space] + L-Threonine [cytosol] + L-Valine [extracellular space] -> Sodium [cytosol] + L-Threonine [extracellular space] + L-Valine [cytosol]
   Genes: SLC7A6

869. Transport of L-Threonine into the intestinal cells by ATB0 transporter
   Chloride [extracellular space] + 2 Sodium [extracellular space] + L-Threonine [extracellular space] -> Chloride [cytosol] + 2 Sodium [cytosol] + L-Threonine [cytosol]
   Genes: SLC6A14

870. Y+LAT2 Utilized transport
   Sodium [extracellular space] + L-Threonine [cytosol] + L-Tryptophan [extracellular space] -> Sodium [cytosol] + L-Threonine [extracellular space] + L-Tryptophan [cytosol]
   Genes: SLC7A6

871. L-threonine  via sodium symport
   Sodium [extracellular space] + L-Threonine [extracellular space] -> Sodium [cytosol] + L-Threonine [cytosol]
   Genes: SLC6A14 or SLC38A1 or SLC38A2 or (SLC6A19 and CLTRN) or (SLC6A19 and ACE2)

872. Y+LAT2 Utilized transport
   Sodium [extracellular space] + L-Proline [extracellular space] + L-Threonine [cytosol] -> Sodium [cytosol] + L-Proline [cytosol] + L-Threonine [extracellular space]
   Genes: SLC7A6

873. Y+LAT2 Utilized transport
   Sodium [extracellular space] + L-Proline [cytosol] + L-Tryptophan [extracellular space] -> Sodium [cytosol] + L-Proline [extracellular space] + L-Tryptophan [cytosol]
   Genes: SLC7A6

874. HMR 9617
   Chloride [extracellular space] + Sodium [extracellular space] + L-Proline [extracellular space] -> Chloride [cytosol] + Sodium [cytosol] + L-Proline [cytosol]
   Genes: SLC6A7

875. Y+LAT2 Utilized transport
   Sodium [extracellular space] + L-Proline [cytosol] + L-Valine [extracellular space] -> Sodium [cytosol] + L-Proline [extracellular space] + L-Valine [cytosol]
   Genes: SLC7A6

876. Y+LAT2 Utilized transport
   Sodium [extracellular space] + L-Proline [extracellular space] + L-Serine [cytosol] -> Sodium [cytosol] + L-Proline [cytosol] + L-Serine [extracellular space]
   Genes: SLC7A6

877. Amino Acid-Polyamine-Organocation (APC) TCDB:2.A.3.8.15
   Ornithine [extracellular space] + L-Proline [cytosol] -> Ornithine [cytosol] + L-Proline [extracellular space]
   Genes: SLC7A9

878. Y+LAT2 Utilized transport
   L-Alanine [extracellular space] + Sodium [extracellular space] + Ornithine [cytosol] -> L-Alanine [cytosol] + Sodium [cytosol] + Ornithine [extracellular space]
   Genes: SLC7A6

879. Amino Acid-Polyamine-Organocation (APC) TCDB:2.A.3.8.15
   Ornithine [extracellular space] + L-Serine [cytosol] -> Ornithine [cytosol] + L-Serine [extracellular space]
   Genes: SLC7A9

880. Y+LAT2 Utilized transport
   L-Glutamine [extracellular space] + Sodium [extracellular space] + Ornithine [cytosol] -> L-Glutamine [cytosol] + Sodium [cytosol] + Ornithine [extracellular space]
   Genes: SLC7A6

881. Amino Acid-Polyamine-Organocation (APC) TCDB:2.A.3.8.15
   Ornithine [extracellular space] + L-Tryptophan [cytosol] -> Ornithine [cytosol] + L-Tryptophan [extracellular space]
   Genes: SLC7A9

882. Y+LAT2 Utilized transport
   Sodium [extracellular space] + Ornithine [cytosol] + L-Serine [extracellular space] -> Sodium [cytosol] + Ornithine [extracellular space] + L-Serine [cytosol]
   Genes: SLC7A6

883. Amino Acid-Polyamine-Organocation (APC) TCDB:2.A.3.8.15
   Ornithine [extracellular space] + L-Threonine [cytosol] -> Ornithine [cytosol] + L-Threonine [extracellular space]
   Genes: SLC7A9

884. Y+LAT2 Utilized transport
   L-Methionine [extracellular space] + Sodium [extracellular space] + Ornithine [cytosol] -> L-Methionine [cytosol] + Sodium [cytosol] + Ornithine [extracellular space]
   Genes: SLC7A6

885. Y+LAT2 Utilized transport
   Sodium [extracellular space] + Ornithine [cytosol] + L-Tryptophan [extracellular space] -> Sodium [cytosol] + Ornithine [extracellular space] + L-Tryptophan [cytosol]
   Genes: SLC7A6

886. Y+LAT2 Utilized transport
   Sodium [extracellular space] + L-Tryptophan [cytosol] + L-Valine [extracellular space] -> Sodium [cytosol] + L-Tryptophan [extracellular space] + L-Valine [cytosol]
   Genes: SLC7A6

887. L-tryptophan transport in via sodium symport
   Sodium [extracellular space] + L-Tryptophan [extracellular space] -> Sodium [cytosol] + L-Tryptophan [cytosol]
   Genes: SLC6A14 or (SLC6A19 and CLTRN) or (SLC6A19 and ACE2)

888. Transport of 3-Hydroxy-L-Kynurenine
   3 Hydroxy L kynurenine [extracellular space] + L-Tryptophan [cytosol] <-> 3 Hydroxy L kynurenine [cytosol] + L-Tryptophan [extracellular space]
   Genes: SLC7A5

889. Y+LAT2 Utilized transport
   Sodium [extracellular space] + L-Tryptophan [extracellular space] + L-Tyrosine [cytosol] -> Sodium [cytosol] + L-Tryptophan [cytosol] + L-Tyrosine [extracellular space]
   Genes: SLC7A6

890. L-tryptophan transport
   L-Tryptophan [extracellular space] <-> L-Tryptophan [cytosol]
   Genes: SLC36A4 or SLC16A10

891. Amino Acid-Polyamine-Organocation (APC) TCDB:2.A.3.8.1
   L-Tryptophan [extracellular space] + L-Tyrosine [cytosol] <-> L-Tryptophan [cytosol] + L-Tyrosine [extracellular space]
   Genes: SLC7A5

892. Amino Acid-Polyamine-Organocation (APC) TCDB:2.A.3.8.1
   L-Tryptophan [extracellular space] + L-Valine [cytosol] <-> L-Tryptophan [cytosol] + L-Valine [extracellular space]
   Genes: SLC7A5

893. Y+LAT2 Utilized transport
   Sodium [extracellular space] + L-Serine [extracellular space] + L-Tryptophan [cytosol] -> Sodium [cytosol] + L-Serine [cytosol] + L-Tryptophan [extracellular space]
   Genes: SLC7A6

894. Y+LAT2 Utilized transport
   Sodium [extracellular space] + L-Serine [cytosol] + L-Tyrosine [extracellular space] -> Sodium [cytosol] + L-Serine [extracellular space] + L-Tyrosine [cytosol]
   Genes: SLC7A6

895. Transport of L-Serine into the intestinal cells by ATB0 transporter
   Chloride [extracellular space] + 2 Sodium [extracellular space] + L-Serine [extracellular space] -> Chloride [cytosol] + 2 Sodium [cytosol] + L-Serine [cytosol]
   Genes: SLC6A14

896. L-serine via sodium symport
   Sodium [extracellular space] + L-Serine [extracellular space] -> Sodium [cytosol] + L-Serine [cytosol]
   Genes: SLC38A1 or SLC6A14 or SLC38A2 or SLC38A4 or (SLC6A19 and CLTRN) or (SLC6A19 and ACE2)

897. Y+LAT2 Utilized transport
   Sodium [extracellular space] + L-Serine [extracellular space] + L-Valine [cytosol] -> Sodium [cytosol] + L-Serine [cytosol] + L-Valine [extracellular space]
   Genes: SLC7A6

898. Amino Acid-Polyamine-Organocation (APC) TCDB:2.A.3.8.1
   L-Tyrosine [extracellular space] + L-Valine [cytosol] <-> L-Tyrosine [cytosol] + L-Valine [extracellular space]
   Genes: SLC7A5

899. L-tyrosine transport
   L-Tyrosine [extracellular space] <-> L-Tyrosine [cytosol]
   Genes: SLC16A10

900. Y+LAT2 Utilized transport
   L-Methionine [extracellular space] + Sodium [extracellular space] + L-Tyrosine [cytosol] -> L-Methionine [cytosol] + Sodium [cytosol] + L-Tyrosine [extracellular space]
   Genes: SLC7A6

901. Transport of L-Tyrosine into the intestinal cells by ATB0 transporter
   Chloride [extracellular space] + 2 Sodium [extracellular space] + L-Tyrosine [extracellular space] -> Chloride [cytosol] + 2 Sodium [cytosol] + L-Tyrosine [cytosol]
   Genes: SLC6A14

902. Y+LAT2 Utilized transport
   Sodium [extracellular space] + L-Tyrosine [cytosol] + L-Valine [extracellular space] -> Sodium [cytosol] + L-Tyrosine [extracellular space] + L-Valine [cytosol]
   Genes: SLC7A6

903. Tyrosine Transport by B0At3
   Chloride [extracellular space] + Sodium [extracellular space] + L-Tyrosine [extracellular space] -> Chloride [cytosol] + Sodium [cytosol] + L-Tyrosine [cytosol]
   Genes: SLC6A18 and CLTRN

904. L-tyrosine transport in via sodium symport
   Sodium [extracellular space] + L-Tyrosine [extracellular space] -> Sodium [cytosol] + L-Tyrosine [cytosol]
   Genes: SLC6A14 or (SLC6A19 and CLTRN) or (SLC6A19 and ACE2)

905. Y+LAT2 Utilized transport
   Sodium [extracellular space] + L-Tryptophan [cytosol] + L-Tyrosine [extracellular space] -> Sodium [cytosol] + L-Tryptophan [extracellular space] + L-Tyrosine [cytosol]
   Genes: SLC7A6

906. Y+LAT2 Utilized transport
   Sodium [extracellular space] + L-Tryptophan [extracellular space] + L-Valine [cytosol] -> Sodium [cytosol] + L-Tryptophan [cytosol] + L-Valine [extracellular space]
   Genes: SLC7A6

907. Y+LAT2 Utilized transport
   Sodium [extracellular space] + L-Threonine [extracellular space] + L-Tryptophan [cytosol] -> Sodium [cytosol] + L-Threonine [cytosol] + L-Tryptophan [extracellular space]
   Genes: SLC7A6

908. Transport of L-Tryptophan into the intestinal cells by ATB0 transporter
   Chloride [extracellular space] + 2 Sodium [extracellular space] + L-Tryptophan [extracellular space] -> Chloride [cytosol] + 2 Sodium [cytosol] + L-Tryptophan [cytosol]
   Genes: SLC6A14

909. Tyrptophan Transport by B0At3
   Chloride [extracellular space] + Sodium [extracellular space] + L-Tryptophan [extracellular space] -> Chloride [cytosol] + Sodium [cytosol] + L-Tryptophan [cytosol]
   Genes: SLC6A18 and CLTRN

910. Transport of L-Valine into the intestinal cells by ATB0 transporter
   Chloride [extracellular space] + 2 Sodium [extracellular space] + L-Valine [extracellular space] -> Chloride [cytosol] + 2 Sodium [cytosol] + L-Valine [cytosol]
   Genes: SLC6A14

911. L-valine transport via diffusion (extracellular to cytosol)
   L-Valine [extracellular space] <-> L-Valine [cytosol]
   Genes: SLC43A1 or SLC43A2

912. Y+LAT2 Utilized transport
   L-Alanine [extracellular space] + Sodium [extracellular space] + L-Valine [cytosol] -> L-Alanine [cytosol] + Sodium [cytosol] + L-Valine [extracellular space]
   Genes: SLC7A6

913. Valine Transport by B0At3
   Chloride [extracellular space] + Sodium [extracellular space] + L-Valine [extracellular space] -> Chloride [cytosol] + Sodium [cytosol] + L-Valine [cytosol]
   Genes: SLC6A18 and CLTRN

914. Y+LAT2 Utilized transport
   L-Methionine [extracellular space] + Sodium [extracellular space] + L-Valine [cytosol] -> L-Methionine [cytosol] + Sodium [cytosol] + L-Valine [extracellular space]
   Genes: SLC7A6

915. L-valine transport in via sodium symport
   Sodium [extracellular space] + L-Valine [extracellular space] -> Sodium [cytosol] + L-Valine [cytosol]
   Genes: SLC6A14 or (SLC6A19 and CLTRN) or (SLC6A19 and ACE2)

916. Y+LAT2 Utilized transport
   Sodium [extracellular space] + L-Tyrosine [extracellular space] + L-Valine [cytosol] -> Sodium [cytosol] + L-Tyrosine [cytosol] + L-Valine [extracellular space]
   Genes: SLC7A6

917. Y+LAT2 Utilized transport
   L-Asparagine [cytosol] + Sodium [extracellular space] + L-Valine [extracellular space] -> L-Asparagine [extracellular space] + Sodium [cytosol] + L-Valine [cytosol]
   Genes: SLC7A6

918. Y+LAT2 Utilized transport
   L-Asparagine [extracellular space] + Sodium [extracellular space] + Ornithine [cytosol] -> L-Asparagine [cytosol] + Sodium [cytosol] + Ornithine [extracellular space]
   Genes: SLC7A6

919. Y+LAT2 Utilized transport
   L-Asparagine [cytosol] + Sodium [extracellular space] + L-Tyrosine [extracellular space] -> L-Asparagine [extracellular space] + Sodium [cytosol] + L-Tyrosine [cytosol]
   Genes: SLC7A6

920. Y+LAT2 Utilized transport
   L-Asparagine [extracellular space] + L-Citrulline [cytosol] + Sodium [extracellular space] -> L-Asparagine [cytosol] + L-Citrulline [extracellular space] + Sodium [cytosol]
   Genes: SLC7A6

921. Asparagine Transport by B0At3
   L-Asparagine [extracellular space] + Chloride [extracellular space] + Sodium [extracellular space] -> L-Asparagine [cytosol] + Chloride [cytosol] + Sodium [cytosol]
   Genes: SLC6A18 and CLTRN

922. Y+LAT2 Utilized transport
   Sodium [extracellular space] + L-Threonine [extracellular space] + L-Valine [cytosol] -> Sodium [cytosol] + L-Threonine [cytosol] + L-Valine [extracellular space]
   Genes: SLC7A6

923. Y+LAT2 Utilized transport
   Sodium [extracellular space] + Ornithine [cytosol] + L-Threonine [extracellular space] -> Sodium [cytosol] + Ornithine [extracellular space] + L-Threonine [cytosol]
   Genes: SLC7A6

924. Postulated transport reaction
   Orotate [extracellular space] <-> Orotate [cytosol]

925. Na+/K+ Exchanging ATPase, EC 3.6.3.9
   ATP [cytosol] + H2O [cytosol] + Potassium [extracellular space] + Sodium [cytosol] -> ADP [cytosol] + H+ [cytosol] + Potassium [cytosol] + Sodium [extracellular space] + Phosphate [cytosol]
   Genes: (ATP1B1 and ATP1A3) or (ATP1A2 and ATP1B4) or (ATP1B3 and ATP1A1) or (ATP1B1 and ATP1A4) or (ATP1B2 and ATP1A3) or (ATP1B2 and ATP1A1) or (ATP1B2 and ATP1A2) or (ATP1B1 and ATP1A1) or (ATP1B4 and ATP1A1) or (ATP1A4 and ATP1B4) or (ATP1B1 and ATP1A2)

926. Potassium transport via uniport (facilitated diffusion)
   Potassium [cytosol] -> Potassium [extracellular space]
   Genes: (KCNJ8 and ABCC8) or (KCNJ8 and ABCC9) or (KCNJ11 and ABCC8) or (KCNJ11 and ABCC9)

927. Na+/Ca2+-K+ exchange
   Calcium [extracellular space] + Potassium [extracellular space] + 4 Sodium [cytosol] <-> Calcium [cytosol] + Potassium [cytosol] + 4 Sodium [extracellular space]
   Genes: SLC24A4 or SLC24A3 or SLC24A1 or SLC24A4 or SLC24A2 or SLC24A4

928. Ca ATPase
   ATP [cytosol] + Calcium [cytosol] + H2O [cytosol] -> ADP [cytosol] + Calcium [extracellular space] + H+ [extracellular space] + Phosphate [cytosol]
   Genes: ATP2B3 or ATP2B2 or ATP2B1 or ATP2B4

929. Calcium / sodium antiporter (1:3), reversible
   Calcium [cytosol] + 3 Sodium [extracellular space] <-> Calcium [extracellular space] + 3 Sodium [cytosol]
   Genes: SLC8A3 or SLC8A3 or SLC8A3 or SLC8A1 or SLC8A3 or SLC8A3 or SLC8A2 or SLC8A3

930. Calcium (Ca+2) transport via diffusion (extracellular to periplasm), EC 3.6.3.8
   Calcium [extracellular space] <-> Calcium [cytosol]

931. Transport of Homocarnosine
   Calcium [cytosol] + H+ [extracellular space] + Homocarnosine [cytosol] <-> Calcium [extracellular space] + H+ [cytosol] + Homocarnosine [extracellular space]

932. Na+/Ca2+-NH4+ exchange
   Calcium [extracellular space] + 4 Sodium [cytosol] + Ammonium [extracellular space] <-> Calcium [cytosol] + 4 Sodium [extracellular space] + Ammonium [cytosol]
   Genes: SLC24A1 or SLC24A2

933. D-aspartate transport via Na, H symport and K antiport
   D-Aspartate [extracellular space] + H+ [extracellular space] + Potassium [cytosol] + 3 Sodium [extracellular space] -> D-Aspartate [cytosol] + H+ [cytosol] + Potassium [extracellular space] + 3 Sodium [cytosol]
   Genes: SLC1A6 or SLC1A1 or SLC1A3 or SLC1A2 or SLC1A7

934. D-aspartate transport, extracellular
   D-Aspartate [cytosol] <-> D-Aspartate [extracellular space]

935. Serotonin uniport
   Serotonin [extracellular space] <-> Serotonin [cytosol]
   Genes: SLC22A1 or SLC22A2 or SLC22A2

936. Serotonin Transport by Ent4
   H+ [extracellular space] + Serotonin [extracellular space] <-> H+ [cytosol] + Serotonin [cytosol]
   Genes: SLC29A4

937. Major Facilitator(MFS) TCDB:2.A.18.6.3
   L-Aspartate [extracellular space] + Sodium [extracellular space] -> L-Aspartate [cytosol] + Sodium [cytosol]
   Genes: SLC38A3

938. Glutamine Transport by B0At3
   Chloride [extracellular space] + L-Glutamine [extracellular space] + Sodium [extracellular space] -> Chloride [cytosol] + L-Glutamine [cytosol] + Sodium [cytosol]
   Genes: SLC6A18 and CLTRN

939. Cysteine Transport by B0At3
   Chloride [extracellular space] + L-Cysteine [extracellular space] + Sodium [extracellular space] -> Chloride [cytosol] + L-Cysteine [cytosol] + Sodium [cytosol]
   Genes: SLC6A18 and CLTRN

940. Transport of Guanidinoacetic Acid
   Chloride [extracellular space] + Guanidinoacetate [extracellular space] + 2 Sodium [extracellular space] -> Chloride [cytosol] + Guanidinoacetate [cytosol] + 2 Sodium [cytosol]

941. Transport of Guanidinoacetic Acid
   Guanidinoacetate [extracellular space] <-> Guanidinoacetate [cytosol]

942. Carnitine Transport by Atb0
   Chloride [extracellular space] + L-Carnitine [extracellular space] + 2 Sodium [extracellular space] -> Chloride [cytosol] + L-Carnitine [cytosol] + 2 Sodium [cytosol]
   Genes: SLC6A14

943. L carnitine reversible transport
   L-Carnitine [extracellular space] <-> L-Carnitine [cytosol]
   Genes: SLC22A5

944. L-carnitine outward transport (H+ antiport)
   L-Carnitine [cytosol] + H+ [extracellular space] -> L-Carnitine [extracellular space] + H+ [cytosol]
   Genes: SLC22A4

945. L-carnitine inward transport by Na+ symport
   L-Carnitine [extracellular space] + Sodium [extracellular space] -> L-Carnitine [cytosol] + Sodium [cytosol]
   Genes: SLC22A5

946. Transport of Hexadecenoate (N-C16:1) via Carnitine Antiport
   L-Carnitine [extracellular space] + Hexadecenoate (n-C16:1) [cytosol] <-> L-Carnitine [cytosol] + Hexadecenoate (n-C16:1) [extracellular space]

947. Hexadecenoate  n C161  transport in via uniport
   Hexadecenoate (n-C16:1) [extracellular space] <-> Hexadecenoate (n-C16:1) [cytosol]
   Genes: SLC27A2

948. ATP-binding Cassette (ABC) TCDB:3.A.1.211.1
   ATP [cytosol] + H2O [cytosol] + Hexadecenoate (n-C16:1) [cytosol] -> ADP [cytosol] + H+ [cytosol] + Hexadecenoate (n-C16:1) [extracellular space] + Phosphate [cytosol]
   Genes: ABCA1

949. Chloride transport via hydroxide countertransport (2:1)
   2 Chloride [extracellular space] + Hydroxide ion [cytosol] -> 2 Chloride [cytosol] + Hydroxide ion [extracellular space]
   Genes: SLC26A6

950. Folate transport via anion exchange
   Folate [extracellular space] + Hydroxide ion [cytosol] <-> Folate [cytosol] + Hydroxide ion [extracellular space]

951. Folate Transport by ABCa11
   ATP [cytosol] + Folate [cytosol] + H2O [cytosol] -> ADP [cytosol] + Folate [extracellular space] + H+ [cytosol] + Phosphate [cytosol]
   Genes: ABCC11 or ABCC1 or ABCC2 or ABCB4 or ABCC4 or ABCC5 or ABCG2

952. Folate Transport by Oats
   Folate [extracellular space] + Sulfate [cytosol] <-> Folate [cytosol] + Sulfate [extracellular space]
   Genes: SLC22A7 or SLC22A8 or SLC22A11

953. Folate Transport via Anion Antiport
   Folate [extracellular space] + H2O [cytosol] <-> Folate [cytosol] + H2O [extracellular space]
   Genes: SLC19A1 or SLC19A1

954. Folate Transport by Oat1
   2-Oxoglutarate [cytosol] + Folate [extracellular space] + Sodium [extracellular space] <-> 2-Oxoglutarate [extracellular space] + Folate [cytosol] + Sodium [cytosol]
   Genes: SLC22A6

955. AKG transport via sodium symport
   2-Oxoglutarate [extracellular space] + 3 Sodium [extracellular space] <-> 2-Oxoglutarate [cytosol] + 3 Sodium [cytosol]
   Genes: SLC13A3 or SLC13A3

956. Major Facilitator(MFS) TCDB:2.A.1.13.1
   2-Oxoglutarate [cytosol] + Pyruvate [extracellular space] <-> 2-Oxoglutarate [extracellular space] + Pyruvate [cytosol]
   Genes: SLC16A1

957. Major Facilitator(MFS) TCDB:2.A.1.13.1
   Acetate [cytosol] + 2-Oxoglutarate [extracellular space] <-> Acetate [extracellular space] + 2-Oxoglutarate [cytosol]
   Genes: SLC16A1

958. Acetate reversible transport via proton symport
   Acetate [extracellular space] + H+ [extracellular space] <-> Acetate [cytosol] + H+ [cytosol]

959. Major Facilitator(MFS) TCDB:2.A.1.13.1
   Acetate [extracellular space] + Acetoacetate [cytosol] <-> Acetate [cytosol] + Acetoacetate [extracellular space]
   Genes: SLC16A1

960. Major Facilitator(MFS) TCDB:2.A.1.13.1
   2 Hydroxybutyrate [cytosol] + Acetate [extracellular space] <-> 2 Hydroxybutyrate [extracellular space] + Acetate [cytosol]
   Genes: SLC16A1

961. Major Facilitator(MFS) TCDB:2.A.1.13.1
   2 Hydroxybutyrate [extracellular space] + Acetoacetate [cytosol] <-> 2 Hydroxybutyrate [cytosol] + Acetoacetate [extracellular space]
   Genes: SLC16A1

962. Major Facilitator(MFS) TCDB:2.A.1.13.1
   2 Hydroxybutyrate [cytosol] + Pyruvate [extracellular space] <-> 2 Hydroxybutyrate [extracellular space] + Pyruvate [cytosol]
   Genes: SLC16A1

963. Major Facilitator(MFS) TCDB:2.A.1.13.1
   2 Hydroxybutyrate [cytosol] + Formate [extracellular space] <-> 2 Hydroxybutyrate [extracellular space] + Formate [cytosol]
   Genes: SLC16A1

964. Major Facilitator(MFS) TCDB:2.A.1.13.1
   2 Hydroxybutyrate [cytosol] + Propionate (n-C3:0) [extracellular space] <-> 2 Hydroxybutyrate [extracellular space] + Propionate (n-C3:0) [cytosol]
   Genes: SLC16A1

965. Major Facilitator(MFS) TCDB:2.A.1.13.1
   2 Hydroxybutyrate [cytosol] + L-Lactate [extracellular space] <-> 2 Hydroxybutyrate [extracellular space] + L-Lactate [cytosol]
   Genes: SLC16A1

966. Major Facilitator(MFS) TCDB:2.A.1.13.1
   2 Hydroxybutyrate [cytosol] + Retinoate [extracellular space] <-> 2 Hydroxybutyrate [extracellular space] + Retinoate [cytosol]
   Genes: SLC16A1

967. Major Facilitator(MFS) TCDB:2.A.1.13.1
   2 Hydroxybutyrate [cytosol] + (R)-3-Hydroxybutanoate [extracellular space] <-> 2 Hydroxybutyrate [extracellular space] + (R)-3-Hydroxybutanoate [cytosol]
   Genes: SLC16A1

968. 2 hydroxybutyrate cotransport with proton
   2 Hydroxybutyrate [extracellular space] + H+ [extracellular space] <-> 2 Hydroxybutyrate [cytosol] + H+ [cytosol]
   Genes: SLC16A3 or SLC16A7 or SLC16A1

969. Major Facilitator(MFS) TCDB:2.A.1.13.1
   2 Hydroxybutyrate [cytosol] + Butyrate (n-C4:0) [extracellular space] <-> 2 Hydroxybutyrate [extracellular space] + Butyrate (n-C4:0) [cytosol]
   Genes: SLC16A1

970. Major Facilitator(MFS) TCDB:2.A.1.13.1
   2 Hydroxybutyrate [cytosol] + 2-Oxoglutarate [extracellular space] <-> 2 Hydroxybutyrate [extracellular space] + 2-Oxoglutarate [cytosol]
   Genes: SLC16A1

971. Major Facilitator(MFS) TCDB:2.A.1.13.1
   Acetoacetate [cytosol] + 2-Oxoglutarate [extracellular space] <-> Acetoacetate [extracellular space] + 2-Oxoglutarate [cytosol]
   Genes: SLC16A1

972. Major Facilitator(MFS) TCDB:2.A.1.13.1
   Acetoacetate [cytosol] + Formate [extracellular space] <-> Acetoacetate [extracellular space] + Formate [cytosol]
   Genes: SLC16A1

973. Major Facilitator(MFS) TCDB:2.A.1.13.1
   Acetoacetate [cytosol] + Retinoate [extracellular space] <-> Acetoacetate [extracellular space] + Retinoate [cytosol]
   Genes: SLC16A1

974. Major Facilitator(MFS) TCDB:2.A.1.13.1
   Acetoacetate [extracellular space] + Butyrate (n-C4:0) [cytosol] <-> Acetoacetate [cytosol] + Butyrate (n-C4:0) [extracellular space]
   Genes: SLC16A1

975. Major Facilitator(MFS) TCDB:2.A.1.13.1
   Acetoacetate [extracellular space] + (R)-3-Hydroxybutanoate [cytosol] <-> Acetoacetate [cytosol] + (R)-3-Hydroxybutanoate [extracellular space]
   Genes: SLC16A1

976. Major Facilitator(MFS) TCDB:2.A.1.13.1
   Acetoacetate [cytosol] + Pyruvate [extracellular space] <-> Acetoacetate [extracellular space] + Pyruvate [cytosol]
   Genes: SLC16A1

977. Major Facilitator(MFS) TCDB:2.A.1.13.1
   Acetoacetate [cytosol] + Propionate (n-C3:0) [extracellular space] <-> Acetoacetate [extracellular space] + Propionate (n-C3:0) [cytosol]
   Genes: SLC16A1

978. Major Facilitator(MFS) TCDB:2.A.1.13.1
   Acetoacetate [cytosol] + L-Lactate [extracellular space] <-> Acetoacetate [extracellular space] + L-Lactate [cytosol]
   Genes: SLC16A1

979. Acetoacetate transport via proton symport
   Acetoacetate [extracellular space] + H+ [extracellular space] <-> Acetoacetate [cytosol] + H+ [cytosol]
   Genes: SLC16A1 or SLC16A7

980. Major Facilitator(MFS) TCDB:2.A.1.13.1
   L-Lactate [cytosol] + Propionate (n-C3:0) [extracellular space] <-> L-Lactate [extracellular space] + Propionate (n-C3:0) [cytosol]
   Genes: SLC16A1

981. L-lactate reversible transport via sodium symport
   L-Lactate [extracellular space] + Sodium [extracellular space] <-> L-Lactate [cytosol] + Sodium [cytosol]
   Genes: SLC5A8

982. Transport of Prostaglandin A2, Lactate Antiport
   Prostaglandin A2 [cytosol] + L-Lactate [extracellular space] <-> Prostaglandin A2 [extracellular space] + L-Lactate [cytosol]

983. Resistance-Nodulation-Cell Division (RND) TCDB:2.A.60.1.5
   Glutathionyl-leuc4 [cytosol] + Prostaglandin A2 [extracellular space] + Bicarbonate [cytosol] -> Glutathionyl-leuc4 [extracellular space] + Prostaglandin A2 [cytosol] + Bicarbonate [extracellular space]
   Genes: SLCO1B1

984. Organic anion transporter 5 Utilized transport
   Prostaglandin A2 [extracellular space] <-> Prostaglandin A2 [cytosol]
   Genes: SLC22A10

985. Resistance-Nodulation-Cell Division (RND) TCDB:2.A.60.1.2
   Prostaglandin A2 [extracellular space] + Reduced glutathione [cytosol] + Bicarbonate [cytosol] <-> Prostaglandin A2 [cytosol] + Reduced glutathione [extracellular space] + Bicarbonate [extracellular space]
   Genes: SLCO2A1

986. Resistance-Nodulation-Cell Division (RND) TCDB:2.A.60.1.14
   Reduced glutathione [cytosol] + Bicarbonate [cytosol] + Taurochenodeoxycholate [extracellular space] <-> Reduced glutathione [extracellular space] + Bicarbonate [extracellular space] + Taurochenodeoxycholate [cytosol]
   Genes: SLCO1A2

987. Resistance-Nodulation-Cell Division (RND) TCDB:2.A.60.1.14
   Taurolithocholate [extracellular space] + Reduced glutathione [cytosol] + Bicarbonate [cytosol] <-> Taurolithocholate [cytosol] + Reduced glutathione [extracellular space] + Bicarbonate [extracellular space]
   Genes: SLCO1A2

988. Resistance-Nodulation-Cell Division (RND) TCDB:2.A.60.1.14
   Reduced glutathione [cytosol] + Bicarbonate [cytosol] + L-Thyroxine [extracellular space] <-> Reduced glutathione [extracellular space] + Bicarbonate [extracellular space] + L-Thyroxine [cytosol]
   Genes: SLCO1A2

989. Resistance-Nodulation-Cell Division (RND) TCDB:2.A.60.1.14
   Reduced glutathione [cytosol] + Bicarbonate [cytosol] + Prostaglandin E2 [extracellular space] <-> Reduced glutathione [extracellular space] + Bicarbonate [extracellular space] + Prostaglandin E2 [cytosol]
   Genes: SLCO1A2

990. Resistance-Nodulation-Cell Division (RND) TCDB:2.A.60.1.5
   Reduced glutathione [cytosol] + Bicarbonate [cytosol] + Leukotriene C4 ER [extracellular space] <-> Reduced glutathione [extracellular space] + Bicarbonate [extracellular space] + Leukotriene C4 ER [cytosol]
   Genes: SLCO1B1

991. Resistance-Nodulation-Cell Division (RND) TCDB:2.A.60.1.5
   Thromboxane-b2 [extracellular space] + Reduced glutathione [cytosol] + Bicarbonate [cytosol] <-> Thromboxane-b2 [cytosol] + Reduced glutathione [extracellular space] + Bicarbonate [extracellular space]
   Genes: SLCO1B1

992. Organic anion transporter 5 Utilized transport
   Thromboxane-b2 [extracellular space] <-> Thromboxane-b2 [cytosol]
   Genes: SLC22A10

993. Resistance-Nodulation-Cell Division (RND) TCDB:2.A.60.1.14
   Reduced glutathione [cytosol] + Bicarbonate [cytosol] + Histamine extracellular [extracellular space] <-> Reduced glutathione [extracellular space] + Bicarbonate [extracellular space] + Histamine extracellular [cytosol]
   Genes: SLCO1A2

994. Resistance-Nodulation-Cell Division (RND) TCDB:2.A.60.1.14
   Acetylcholine [extracellular space] + Reduced glutathione [cytosol] + Bicarbonate [cytosol] <-> Acetylcholine [cytosol] + Reduced glutathione [extracellular space] + Bicarbonate [extracellular space]
   Genes: SLCO1A2

995. Acetylcholine Secretion via Secretory Vesicle (ATP Driven)
   Acetylcholine [cytosol] + ATP [cytosol] + H2O [cytosol] -> Acetylcholine [extracellular space] + ADP [cytosol] + H+ [cytosol] + Phosphate [cytosol]
   Genes: SLC18A3